Automatic matches of the figure's words to Homo sapiens gene names (unchecked): EGFR, IGF1R, GRB2, IRS1, GAB1, PTEN, GAS5, MTOR, MIR31HG

Caption: EGFR cell signaling and lncRNAs relationship in lung cancer therapy resistance. The binding of the EGF ligand to the EGFR receptor causes the autophosphorylation of the tyrosine residues located in the terminal COOH-domain, allowing the activation of multiple downstream signaling cascades through the recruitment of signaling proteins to the intracellular portion of the receptor including Ras/Raf/MEK/ERK, PI3K/Akt, JAK/STAT and PLC, which ultimately drive to proliferation, survival, and/or tumor cell invasion. Growth factor-stimulated "IGF-1R" also induces the activation of AKT and ERK signaling pathways. Likewise, the probable participation of lncRNAs along the EGFR cell signaling pathway has been indicated, as a new likely lncRNAs therapy targets in lung cancer
Paper: Histone code and long non-coding RNAs (lncRNAs) aberrations in lung cancer: implications in the therapy response. Abril Marcela Herrera-Solorio, et al. Clin Epigenetics. 2017;9:98. PMC5591558, Fig. 3
Pathway figure: EGFR cell signaling and lncRNAs relationship in lung cancer therapy resistance
